Equation: L-tyrosine(out) + ATP + H2O = L-tyrosine(in) + ADP + phosphate + H(+)
Participants:
- L-tyrosine [L-tyrosine zwitterion] (outside): CHEBI:58315; formula C9H11NO3, charge 0; SMILES [NH3+][C@@H](Cc1ccc(O)cc1)C(=O)[O-]
- ATP [ATP(4−)]: CHEBI:30616; formula C10H12N5O13P3, charge -4; SMILES Nc1ncnc2c1ncn2[C@@H]1O[C@H](COP(=O)([O-])OP(=O)([O-])OP(=O)([O-])[O-])[C@@H](O)[C@H]1O
- H2O [water]: CHEBI:15377; formula H2O, charge 0; SMILES O
- L-tyrosine [L-tyrosine zwitterion] (inside): CHEBI:58315; formula C9H11NO3, charge 0; SMILES [NH3+][C@@H](Cc1ccc(O)cc1)C(=O)[O-]
- ADP [ADP(3−)]: CHEBI:456216; formula C10H12N5O10P2, charge -3; SMILES Nc1ncnc2c1ncn2[C@@H]1O[C@H](COP(=O)([O-])OP(=O)([O-])[O-])[C@@H](O)[C@H]1O
- phosphate [hydrogenphosphate]: CHEBI:43474; formula HO4P, charge -2; SMILES O=P([O-])([O-])O
- H(+) [hydron]: CHEBI:15378; formula H, charge 1; SMILES [H+]
Reaction SMILES (left to right): [NH3+][C@@H](CC1=CC=C(O)C=C1)C(=O)[O-].NC1=NC=NC2=C1N=CN2[C@@H]1O[C@H](COP(=O)([O-])OP(=O)([O-])OP(=O)([O-])[O-])[C@@H](O)[C@H]1O.[H]O[H]>>[NH3+][C@@H](CC1=CC=C(O)C=C1)C(=O)[O-].NC1=NC=NC2=C1N=CN2[C@@H]1O[C@H](COP(=O)([O-])OP(=O)([O-])[O-])[C@@H](O)[C@H]1O.O=P([O-])([O-])O.[H+]
Status: approved, transport across a membrane, chemically balanced.

Enzymes curated in Swiss-Prot (1 proteins, 1 organisms):
- Clostridioides difficile (strain R20291) (Peptoclostridium difficile): CDR20291_0806 (P0DX43; curator inference; PMID:29867812)

Literature: PMID:29867812, PMID:6788034

Enzyme classification: EC 7.4.2.13, ABC-type tyrosine transporter
Cross-references: MetaCyc TRANS-RXN-390
Rhea entry RHEA:62584.
